multiple organisms: enzymatic reactions outside pathways, EC 2.7 (part 2 of 2)

Source: MetaCyc

Reactions (part 2 of 2):
- 1-deoxy-D-xylulose + ATP => H+ + 1-deoxy-D-xylulose 5-phosphate + ADP (EC 2.7.1.-; RXN0-382)
   enzyme: 1-deoxy-D-xylulose kinase [Escherichia coli], encoded by xylB (b3564); cofactors: Mg2+; located in cytosol
- sucrose + ATP => sucrose 6G-phosphate + ADP + H+ (EC 2.7.1.-; RXN-15343)
   enzyme: sucrose kinase [Mediterraneibacter gnavus E1], encoded by agaSK (RUGNEv3_61222)
- a 6-phosphogluco-maltodextrin + ATP + H2O <=> a poly-6-phosphogluco-maltodextrin + AMP + phosphate (EC 2.7.9.5; RXN-12202)
   enzyme: phosphoglucan, water dikinase [Arabidopsis thaliana], encoded by GWD (At1g10760); located in chloroplast
- rifampicin + ATP + H2O => 21-phosphorifampicin + AMP + phosphate + 2 H+ (EC 2.7.9.6; RXN-18733)
   enzyme: rifampicin phosphotransferase [Listeria monocytogenes serotype 4b str. F2365], encoded by rph (LMOf2365_0430)
- GTP + netilmicin => netilmycin 2''-phosphate + GDP + H+ (EC 2.7.1.190; RXN-16737)
   enzyme: netlimycin 2''- phosphotransferase [Enterococcus faecalis], encoded by aacA-aphD (EF_A0061)
- 5-amino-1-(β-D-ribosyl)imidazole + ATP => 5-amino-1-(5-phospho-β-D-ribosyl)imidazole + ADP + H+ (EC 2.7.1.223; RXN-19750)
   enzyme: aminoimidazole riboside kinase [Salmonella enterica], encoded by STM4066
- GTP + arbekacin => arbekacin 2''-phosphate + GDP + H+ (EC 2.7.1.190; RXN-16734)
   enzyme: arbekacin 2''- phosphotransferase [Enterococcus faecalis], encoded by aacA-aphD (EF_A0061)
- a CDP-diacylglycerol + L-threonine => a phosphatidylthreonine + CMP + H+ (EC 2.7.8.M5; RXN-18686)
   enzyme: phosphatidylthreonine synthase, gene not recorded
   enzyme: enzyme [Toxoplasma gondii], encoded by PTS (S7WJT7); located in endoplasmic reticulum lumen
- ATP + D-sedoheptulose => ADP + D-sedoheptulose 7-phosphate + H+ (EC 2.7.1.14; SEDOHEPTULOKINASE-RXN)
   enzyme: sedoheptulokinase [Homo sapiens], encoded by SHPK (Q9UHJ6); cofactors: Mg2+
- core oligosaccharide-lipid A (E. coli K-12 core type) (no GlcNAc) + di-trans,octa-cis-undecaprenyl diphosphate => lipid A-core 1-diphosphate + di-trans,octa-cis-undecaprenyl phosphate (EC 2.7.4.29; RXN0-5383)
   enzyme: undecaprenyl-pyrophosphate pyrophosphatase [Escherichia coli], encoded by lpxT (b2174); located in inner membrane (sensu Gram-negative Bacteria)
- a D-hexose + ATP => D-hexose 6-phosphate + ADP + H+ (EC 2.7.1.1; HEXOKINASE-RXN)
   enzyme: glucokinase [Homo sapiens], encoded by GCK (P35557)
   enzyme: hexokinase [Homo sapiens], encoded by HK3 (P52790), HK1 (P19367); located in membrane
   enzyme: ATP:D-hexose 6-phosphotransferase [Nicotiana tabacum], encoded by Hxk2 (Q6Q8A5); located in chloroplast stroma
   enzyme: hexokinase [Homo sapiens], encoded by HK2 (P52789); located in mitochondrial outer membrane
- a ceramide + a phosphatidylcholine <=> a sphingomyelin + a 1,2-diacyl-sn-glycerol (EC 2.7.8.27; 2.7.8.27-RXN)
   enzyme: sphingomyelin synthase [Mus musculus], encoded by Sgms1 (Q8VCQ6), Sgms2 (Q9D4B1)
- ATP + geranylgeraniol => ADP + all-trans-geranyl-geranyl monophosphate + H+ (EC 2.7.1.216; RXN-12325)
   enzyme: geranylgeraniol kinase [Arabidopsis thaliana], encoded by FOLK (At5g58560)
- H+ + α-D-xylose 1-phosphate + UTP <=> UDP-α-D-xylose + diphosphate (EC 2.7.7.11; 2.7.7.11-RXN)
   enzyme: UDP-D-xylose pyrophosphorylase [Pisum sativum], encoded by USP (Q5W915)
   enzyme: UTP:xylose-1-phosphate uridylyltransferase [Arabidopsis thaliana], encoded by AT5G52560 (At5g52560)
- an L-1-phosphatidylethanolamine + α-D-Kdo-(2→4)-α-D-Kdo-(2→6)-lipid A (E. coli) => a 1,2-diacyl-sn-glycerol + 7-O-[2-aminoethoxy(hydroxy)phosphoryl]-α-D-Kdo-(2→4)-α-D-Kdo-(2→6)-lipid A (EC 2.7.8.42; RXN-16286)
   enzyme: Kdo2-lipid A phosphoethanolamine 7''-transferase [Escherichia coli], encoded by eptB (b3546); located in inner membrane (sensu Gram-negative Bacteria)
- a nucleoside diphosphate + ATP => a nucleoside triphosphate + ADP (EC 2.7.4.6; NUCLEOSIDE-DIP-KIN-RXN)
   enzyme: nucleoside diphosphate kinase [Saccharomyces cerevisiae], encoded by YNK1 (YKL067W)
   enzyme: nucleoside diphosphate kinase [Homo sapiens], encoded by NME1 (P15531) + NME2 (P22392)
   enzyme: nucleoside diphosphate kinase [Escherichia coli], encoded by ndk (b2518); cofactors: Mg2+; inhibited by diphosphate, GTP (competitive), ADP (competitive), GDP (competitive), GTP; located in cytosol
   enzyme: ribonucleoside-diphosphate kinase [Arabidopsis thaliana], encoded by NDPK1 (At4g09320)
- GTP + kanamycin B => kanamycin B 2''-phosphate + GDP + H+ (EC 2.7.1.190; RXN-16731)
   enzyme: kanamycin B 2''- phosphotransferase [Enterococcus faecalis], encoded by aacA-aphD (EF_A0061)
- levoglucosan + ATP + H2O => D-glucopyranose 6-phosphate + ADP + H+ (EC 2.7.1.232; RXN-18663)
   enzyme: Levoglucosan kinase [Lipomyces starkeyi], encoded by LGK (B3VI55)
- 1D-myo-inositol 3-diphosphate 1,2,4,5,6-pentakisphosphate + ATP <=> 3,5-bisdiphosphoinositol-1D-myo-inositol 2,3,4,6-tetrakisphosphate + ADP + H+ (EC 2.7.4.24; RXN-10973)
   enzyme: 3-diphosphoinositol pentakisphosphate 5-kinase [Homo sapiens], encoded by IP6K3 (Q96PC2); located in cytosol
   enzyme: 3-diphosphoinositol pentakisphosphate 5-kinase [Homo sapiens], encoded by IP6K2 (TCCCIA00113); located in nuclear lumen
   enzyme: 3-diphosphoinositol pentakisphosphate 5-kinase [Homo sapiens], encoded by IP6K1 (Q92551); located in cytosol, nuclear lumen
- adenosylcobinamide-GDP + α-ribazole => H+ + adenosylcobalamin + GMP (EC 2.7.8.26; COBALAMINSYN-RXN)
   enzyme: adenosyl-cobalamin synthase [Pseudomonas denitrificans], encoded by cobV (P29936); cofactors: Mg2+
   enzyme: adenosylcobinamide-GDP:α-ribazole ribazoletransferase [Salmonella enterica], encoded by cobS (STM2017); located in inner membrane (sensu Gram-negative Bacteria)
- ATP + psilocin => ADP + psilocybin + H+ (EC 2.7.1.222; RXN-19125)
   enzyme: 4-hydroxytryptamine kinase, gene not recorded; cofactors: Mg2+
   enzyme: 4-hydroxytryptamine kinase [Psilocybe cubensis], encoded by psiK
- 2'-deoxycytidine + UTP <=> dCMP + UDP + H+ (EC 2.7.1.74; RXN-14100)
   enzyme: 2'-deoxycytidine kinase (UTP) [Homo sapiens], encoded by DCK (P27707); located in nucleus
- an L-1-phosphatidylethanolamine + core oligosaccharide-lipid A (E. coli K-12 core type) (no GlcNAc) + H+ => a 1,2-diacyl-sn-glycerol + lipid A-core-phosphoethanolamine (hep I) (EC 2.7.8.M9; RXN-14363)
   enzyme: phosphoethanolamine transferase [Escherichia coli], encoded by eptC (b3955); located in inner membrane (sensu Gram-negative Bacteria)
- ATP + N-acetyl-D-galactosamine => N-acetyl-α-D-galactosamine 1-phosphate + ADP + H+ (EC 2.7.1.162, 2.7.1.157; 2.7.1.157-RXN)
   enzyme: N-acetyl-D-galactosamine 1-kinase [Pseudomonas putida], encoded by amgK (PP_0405)
- 3-amino-4-hydroxybenzoate + ATP + H+ => 3-amino-4-hydroxybenzoate-adenylate + diphosphate (EC 2.7.7.M8; RXN-17361)
   enzyme: 3-amino-4-hydroxybenzoate adenylyltransferase [Streptomyces nodosus subsp. asukaensis], encoded by asuA2 (D7P5W5)
- oxidized factor 420-2 + GTP + H+ => coenzyme F390-G + diphosphate (EC 2.7.7.M12; RXN-18273)
   enzyme: coenzyme F390-G synthetase [Methanothermobacter marburgensis], encoded by ftsA (Q50751)
- 2 L-1-phosphatidylethanolamine + cellulose <=> 2 1,2-diacyl-sn-glycerol + phosphoethanolamine cellulose (EC 2.7.8.-; RXN-19630)
   enzyme: celulose phosphoethanolamine transferase [Escherichia coli], encoded by bcsG (b3538); located in inner membrane (sensu Gram-negative Bacteria)
- 2'-deoxycytidine + ATP => dCMP + ADP + H+ (EC 2.7.1.74, 2.7.1.145; RXN-14093)
   enzyme: 2'-deoxycytidine kinase [Homo sapiens], encoded by DCK (P27707); cofactors: Mg2+; located in nucleus
   enzyme: 2'-deoxycytidine kinase [Homo sapiens], encoded by TK2 (O00142); located in mitochondrion
   enzyme: 2'-deoxycytidine kinase [Drosophila melanogaster], encoded by dnk (CG5452)
- ATP + an N-acetyl-D-hexosamine <=> ADP + an N-acetyl-α-D-hexosamine 1-phosphate + H+ (EC 2.7.1.162; RXN-9297)
   enzyme: N-acetylhexosamine kinase [Bifidobacterium longum], encoded by nahK (BLLJ_1622); activated by Mg2+ (allosteric)
- a nucleoside triphosphate + a ribonucleic acid => diphosphate + a ribonucleic acid (EC 2.7.7.6; DNA-DIRECTED-RNA-POLYMERASE-RXN)
   enzyme: RNA polymerase [Escherichia coli], encoded by rpoA (b3295) + rpoC (b3988) + rpoB (b3987)
- CTP + a 2,3,4-saturated 1,2-diacyl-sn-glycerol 3-phosphate + H+ => diphosphate + a CDP-2,3,4-saturated-diacylglycerol (EC 2.7.7.41; RXN0-5515)
   enzyme: CTP:2,3,4-saturated L-phosphatidate cytidylyltransferase [Escherichia coli], encoded by cdsA (b0175); cofactors: Mg2+, K+; activated by Brij 97, a phospholipid, digitonin, AMP; inhibited by EDTA, CTP (competitive), dCTP (competitive); located in inner membrane (sensu Gram-negative Bacteria)
- H+ + β-L-arabinose 1-phosphate + UDP <=> UDP-β-L-arabinopyranose + phosphate (EC 2.7.7.37; RXN-7381)
   enzyme: aldose-1-phosphate nucleotidyltransferase [Arabidopsis thaliana], encoded by AT5G52560 (At5g52560)
- glucosyl-(heptosyl)2-Kdo2-lipid A + ATP => H+ + glucosyl-(heptosyl)2-Kdo2-lipid A-phosphate + ADP (EC 2.7.1.235; RXN0-5121)
   enzyme: lipopolysaccharide core heptose (I) kinase [Escherichia coli], encoded by waaP (b3630); cofactors: Mg2+
- D-myo-inositol (1,3,4,6)-tetrakisphosphate + ATP <=> H+ + 1D-myo-inositol (1,2,3,4,6)-pentakisphosphate + ADP (EC 2.7.1.-; RXN-7185)
   enzyme: D-myo-inositol (1,3,4,6)-tetrakisphosphate 2-kinase, gene not recorded (protein polyphosphate 2-kinase)
   enzyme: enzyme [Arabidopsis thaliana], encoded by IPK1
- pantetheine + ATP => 4'-phosphopantetheine + ADP + H+ (EC 2.7.1.34; PANTETHEINE-KINASE-RXN)
   enzyme: pantetheine kinase [Escherichia coli], encoded by coaA (b3974); located in cytosol
- a tRNA precursor + 2 CTP + ATP => a tRNA containing a 3' CCA end + 3 diphosphate (EC 2.7.7.72; TRNA-CYTIDYLYLTRANSFERASE-RXN)
   enzyme: CCA tRNA nucleotidyltransferase [Escherichia coli], encoded by cca (b3056); cofactors: Mg2+
- an α-D-glucan + H2O + ATP => [6-O-phospho-α-glucan] + AMP + phosphate + 2 H+ (EC 2.7.9.4; 2.7.9.4-RXN)
   enzyme: α-glucan, water dikinase [Arabidopsis thaliana], encoded by GWD (At1g10760); located in chloroplast
- an osmoregulated periplasmic glucan with phosphoglycerol substituent + an osmoregulated periplasmic glucan <=> an osmoregulated periplasmic glucan + an osmoregulated periplasmic glucan with phosphoglycerol substituent (EC 2.7.8.21; PGLYCEROLTRANSII-RXN)
   enzyme: phosphoglycerol transferase, gene not recorded (protein phosphoglycerol transferase II); cofactors: Mn2+; inhibited by β-gentiobiose (competitive)
   enzyme: membrane-oligosaccharide glycerophosphotransferase [Escherichia coli], encoded by opgB; located in periplasm (sensu Gram-negative Bacteria), inner membrane (sensu Gram-negative Bacteria)
- UTP + a sugar 1-phosphate + H+ <=> diphosphate + a UDP-sugar (EC 2.7.7.64; 2.7.7.64-RXN)
   enzyme: UTP-monosaccharide-1-phosphate uridylyltransferase [Arabidopsis thaliana], encoded by AT5G52560 (At5g52560)
   enzyme: UDP-galactose/glucose pyrophosphorylase [Cucumis melo], encoded by UGGPase (Q0GZS3)
   enzyme: UDP-sugar pyrophosphorylase [Leishmania major], encoded by USP (D3G6S4); cofactors: Mg2+
- ATP + geraniol => ADP + geranyl monophosphate + H+ (EC 2.7.1.216; RXN-12307)
   enzyme: geraniol kinase [Arabidopsis thaliana], encoded by FOLK (At5g58560)
- ATP + amicoumacin A => ADP + amicoumacin A 2-phosphate + H+ (EC 2.7.1.230; RXN-20941)
   enzyme: amicoumacin A kinase [Bacillus subtilis], encoded by yerI (BSU06640)
- ATP + a [protein]-L-tyrosine => ADP + a [protein]-L-tyrosine phosphate + H+ (EC 2.7.10.1, 2.7.10.3, 2.7.12.1, 2.7.10.2; 2.7.10.1-RXN)
   enzyme: protein-tyrosine kinase [Escherichia coli], encoded by etk (b0981); located in inner membrane (sensu Gram-negative Bacteria)
   enzyme: tyrosine-protein kinase [Homo sapiens], encoded by SRC (P12931)
   enzyme: tyrosine kinase [Escherichia coli], encoded by wzc (b2060); located in inner membrane (sensu Gram-negative Bacteria)
- GTP + amikacin => amikacin 2''-phosphate + GDP + H+ (EC 2.7.1.190; RXN-16735)
   enzyme: amikacin 2''- phosphotransferase [Enterococcus faecalis], encoded by aacA-aphD (EF_A0061)
- 4-hydroxy-L-threonine + ATP => H+ + 4-phosphooxy-L-threonine + ADP (EC 2.7.1.-; RXN0-6564)
   enzyme: 4-hydroxythreonine kinase [Escherichia coli], encoded by thrB (b0003); located in cytosol
- ATP + a ribonucleic acid => diphosphate + a ribonucleic acid (EC 2.7.7.19; POLYNUCLEOTIDE-ADENYLYLTRANSFERASE-RXN)
   enzyme: poly(A) polymerase [Escherichia coli], encoded by pcnB (b0143)
- H+ + 2 ATP => P1,P4-bis(5'-adenosyl) tetraphosphate + diphosphate (EC 2.7.7.-; RXN0-5208)
   enzyme: Ap4A synthetase [Escherichia coli], encoded by lysU (b4129); cofactors: Mg2+, L-lysine; activated by Zn2+; located in cytosol
   enzyme: Ap4A synthetase [Escherichia coli], encoded by entE (b0594); located in membrane, cytosol
- ATP + a 5'-phospho-ribonucleoside-[RNA] + H+ => a 5'-(5'-diphosphoadenosine)-(ribonucleoside)-[RNA] + diphosphate (EC 2.7.7.-; RXN-17916)
   enzyme: RNA 5' adenylyl transferase [Escherichia coli], encoded by rtcA (b4475); located in cytosol
- a 2'-deoxyribonucleoside + ATP => a 2'-deoxyribonucleoside 5'-monophosphate + ADP + H+ (EC 2.7.1.145; 2.7.1.145-RXN)
   enzyme: deoxynucleoside kinase [Drosophila melanogaster], encoded by dnk (CG5452)
- ATP + oleate => ADP + oleoyl phosphate (EC 2.7.2.18; RXN-19813)
   enzyme: oleate kinase [Staphylococcus aureus], encoded by fakB2 (Q2FYK7) + fakA (SAOUHSC_01193); cofactors: Mg2+
- GTP + tobramycin => tobramycin 2''-phosphate + GDP + H+ (EC 2.7.1.190; RXN-16732)
   enzyme: tobramycin 2''- phosphotransferase [Enterococcus faecalis], encoded by aacA-aphD (EF_A0061)
- GTP + dGMP <=> GDP + dGDP (EC 2.7.4.M1; RXN-17140)
   enzyme: dGMP kinase (GTP) [Escherichia phage T7], encoded by 1.7
- adenosylcobinamide + GTP => adenosyl-cobinamide phosphate + GDP + H+ (EC 2.7.1.156; RXN-14063)
   enzyme: GTP:adenosylcobinamide phosphotransferase [Pseudomonas denitrificans], encoded by cobP (P29931)
   enzyme: GTP:adenosylcobinamide phosphotransferase [Salmonella enterica], encoded by cobU (STM2018)
- a 5'-phospho-[DNA] + ATP + H+ => an adenosine-5'-diphospho-5'-[DNA] + diphosphate (EC 2.7.7.-; RXN0-6556)
   enzyme: DNA 5' adenylyl transferase [Escherichia coli], encoded by rtcA (b4475); located in cytosol
- a 1-phosphatidyl-1D-myo-inositol 3-phosphate + ATP <=> a 1-phosphatidyl-1D-myo-inositol 3,4-bisphosphate + ADP + H+ (EC 2.7.1.-; RXN-10957)
   enzyme: phosphatidylinositol-3-phosphate 4-kinase [Homo sapiens], encoded by PIP4K2A (P48426); located in membrane
- D-glucopyranose + long chain polyphosphate => D-glucopyranose 6-phosphate + long chain polyphosphate (EC 2.7.1.63; 2.7.1.63-RXN)
   enzyme: polyphosphate-dependent glucokinase [Microlunatus phosphovorus], encoded by ppgK (Q76LT2); activated by Mg2+ (allosteric)
   enzyme: polyphosphate-dependent glucokinase [Mycobacterium tuberculosis], encoded by ppgK (Rv2702)
- GTP + a gentamicin => a gentamicin 2''-phosphate + GDP + H+ (EC 2.7.1.190; RXN-16729)
   enzyme: gentamycin 2''- phosphotransferase [Enterococcus faecalis], encoded by aacA-aphD (EF_A0061)
- D-lombricine + ATP => H+ + Nω-phospho-D-lombricine + ADP (EC 2.7.3.5; LOMBRICINE-KINASE-RXN)
   enzyme: lombricine kinase [Eisenia fetida], encoded by AB008013 (O15991); cofactors: Mg2+
- ATP + phytate + H+ => ADP + 1D-myo-inositol 3-diphosphate 1,2,4,5,6-pentakisphosphate (EC 2.7.4.-; RXN-10971)
   enzyme: inositol hexakisphosphate 3-kinase, gene not recorded (protein inositol hexakisphosphate/diphosphoinositol-pentakisphosphate kinase 2)
   enzyme: inositol hexakisphosphate 3-kinase [Homo sapiens], encoded by PPIP5K1 (Q6PFW1); located in cytosol
   enzyme: enzyme [Homo sapiens], encoded by PPIP5K2
- uridine + GTP => H+ + UMP + GDP (EC 2.7.1.48; URKI-RXN)
   enzyme: uridine kinase [Escherichia coli], encoded by udk (b2066); inhibited by CTP, 5'-deoxyuridine (competitive), 5'-azido-5'-deoxyuridine (competitive), 5'-amino-5'-deoxyuridine (competitive), 5'-iodo-5'-deoxyuridine (competitive), UTP; located in cytosol
- an α-D-aldose 1-phosphate + a nucleoside diphosphate + H+ <=> phosphate + a nucleotide diphosphate-aldose (EC 2.7.7.37; 2.7.7.37-RXN)
   enzyme: aldose-1-phosphate nucleotidyltransferase [Arabidopsis thaliana], encoded by AT5G52560 (At5g52560)
- 2'-deoxyguanosine + UTP <=> H+ + dGMP + UDP (EC 2.7.1.74; RXN-14098)
   enzyme: 2'-deoxyguanosine kinase (UTP) [Homo sapiens], encoded by DCK (P27707); located in nucleus
- unsaturated CDP-archaeol + sn-glycerol 1-phosphate => CMP + archaetidylglycerol phosphate + H+ (EC 2.7.8.-; RXN-16515)
   enzyme: archaetidylglycerol synthase [Methanosarcina acetivorans], encoded by MA_0264 (Q8TU11)
- H+ + ATP + ADP <=> phosphate + P1,P4-bis(5'-adenosyl) tetraphosphate (EC 2.7.7.53; ATP-ADENYLYLTRANSFERASE-RXN)
   enzyme: ATP adenylyltransferase [Saccharomyces cerevisiae], encoded by APA1 (YCL050C)
- an L-1-phosphatidylethanolamine + core oligosaccharide-lipid A (E. coli K-12 core type) (no GlcNAc) + H+ => a 1,2-diacyl-sn-glycerol + lipid A-core-pyrophosphoethanolamine (EC 2.7.8.43; RXN-14379)
   enzyme: phosphoethanolamine transferase [Escherichia coli], encoded by eptA (b4114); located in inner membrane (sensu Gram-negative Bacteria)
- 1D-myo-inositol (1,2,3,4,6)-pentakisphosphate + ATP <=> H+ + phytate + ADP (EC 2.7.1.140; RXN-7186)
   enzyme: myo-inositol-1,2,3,4,6-heptakisphosphate 5-kinase [Arabidopsis thaliana], encoded by IPK2α (At5g07370), IPK2β (At5g61760)
- dTTP + N-acetyl-α-D-glucosamine 1-phosphate + H+ => diphosphate + dTDP-N-acetyl-α-D-glucosamine (EC 2.7.7.-; RXN-19881)
   enzyme: dTTP-N-acetylglucosamine diphosphorylase [Sulfolobus tokodaii], encoded by ST0452 (STK_04520); cofactors: Mg2+
- 2 ATP => 2 diphosphate + cyclic di-3',5'-adenylate (EC 2.7.7.85; RXN-14338)
   enzyme: diadenylate cyclase [Bacillus subtilis], encoded by disA (BSU00880)
- 1D-myoinositol 5-diphosphate 1,2,3,4,6-pentakisphosphate + ATP => 3,5-bisdiphosphoinositol-1D-myo-inositol 2,3,4,6-tetrakisphosphate + ADP (EC 2.7.4.24; RXN-10979)
   enzyme: 5-diphosphoinositol-pentakisphosphate 3-kinase, gene not recorded (protein inositol hexakisphosphate/diphosphoinositol-pentakisphosphate kinase 2)
   enzyme: 5-diphosphoinositol-pentakisphosphate 3-kinase [Homo sapiens], encoded by PPIP5K1 (Q6PFW1); located in cytosol
   enzyme: diphosphoinositol-pentakisphosphate 1-kinase [Homo sapiens], encoded by PPIP5K2
